Cacnb1 (MGI:MGI:102522)
GO-CAM causal activity model. Organism: Mus musculus.

Annotated activities:
- Cacnb1 has high voltage-gated calcium channel activity [PMID 11756409]
- Cacnb1 acts causally upstream of or within calcium ion transport [PMID 8943043]
- Cacnb1 acts causally upstream of or within protein targeting to membrane [PMID 8943043]
- Cacnb1 has protein binding; input Cacna1a [PMID 1370480]
- Cacnb1 has protein binding; input Rem1 [PMID 26078055]
- Cacnb1 has protein binding; input Cacna1b [PMID 10328888]
- Cacnb1 has voltage-gated calcium channel activity [PMID 9929471]
Other statements:
- Cacnb1 (located in T-tubule) [PMID 26078055]
- Cacnb1 (located in T-tubule) [PMID 8943043]
- Cacnb1 (located in sarcoplasmic reticulum) [PMID 8943043]
- Cacnb1 (part of voltage-gated calcium channel complex) [PMID 10328888]